MNXR157884: reaction in the MetaNetX namespace

Reaction: Selenoprotein (MNXM1094115) + glycine (MNXM29) + Thioredoxin (MNXM741334) + phosphate (MNXM9) = acetyl phosphate (MNXM280) + thioredoxin disulfide (MNXM729076) + NH4(+) (MNXM729302) + H2O (WATER)
Not balanced or not checked.
Compounds:
- Selenoprotein (MNXM1094115; biggM:selprotein)
- glycine (MNXM29; chebi:57305), C2H5NO2, charge 0, SMILES [NH3+]CC(=O)[O-]
- Thioredoxin (MNXM741334; keggC:C00342), C10H14N4O4S2*4, charge 0, SMILES [*]N[C@@H](CS)C(=O)N[C@@H]([*])C(=O)N[C@@H]([*])C(=O)N[C@@H](CS)C([*])=O
- phosphate (MNXM9; chebi:43474), HO4P, charge -2, SMILES [H]OP(=O)([O-])[O-]
- acetyl phosphate (MNXM280; chebi:22191), C2H3O5P, charge -2, SMILES CC(=O)OP(=O)([O-])[O-]
- thioredoxin disulfide (MNXM729076; chebi:18191), C6H8N2O2S2*4, charge 0, SMILES [*]N[C@@H](CSSC[C@H](N[*])C([*])=O)C([*])=O
- NH4(+) (MNXM729302; chebi:28938), H4N, charge 1, SMILES [H][N+]([H])([H])[H]
- H2O (WATER; mnx:WATER), H2O, charge 0, SMILES [H]O[H]

The same reaction in each source database:
- BiGG GLYR: Acetyl phosphate + H2O H2O + Ammonium + Oxidized thioredoxin = Glycine + H+ + Phosphate + Reduced thioredoxin + Selenoprotein
